SynGO synapse annotation of Ngef
GO-CAM causal activity model. Organism: Rattus norvegicus.
Rationale: Fig 6 shows co-loalization of NGEF/ephexin1 with PSD-95 Supp Fig 4 shows subcellular fractionation of rat brain, where NGEF is found in all fractions (also cytosolic fraction, in line with findings by Shamah et al PMID 11336673), but seems most enriched in the Sarkosyl resistent PSD fraction, that is also enriched for PSD95 and devoid of Synaptophysin (synaptic vesicles) and CKD5. These data would suggest it is part of the PSD, but given that NGEF is also largely present cytosol (this paper sup fig 4, supporting ref and non-PSD95 localisation if Fig 6, the general postsynapse annotation is more appropriate.. Experimental description: Materials & Methods: "Rat hippocampal neurons were seeded on 18 mm coverslips coated with poly-D-lysine (50 μg ml-1)." and Legend Supp fig 4: "PSD fractions were prepared for adult rat brain.."
Gene products: Ngef

Annotated activities:
1. activity of Ngef [PMID 17143272]
   occurs in: postsynapse (part of hippocampal formation) [PMID 17143272]